BRN1 (SGD:S000000193)
Organism: Saccharomyces cerevisiae S288C
Type: Gene Ontology causal activity model

Annotated activities:
- BRN1 has chromatin binding [genetic interaction: PMID 11864994]
- BRN1 acts in mitotic sister chromatid segregation [mutant phenotype: PMID 10749931]
- BRN1 acts in tRNA gene clustering [mutant phenotype: PMID 18708579]
- BRN1 acts in mitotic chromosome condensation [mutant phenotype: PMID 10811823]
Other statements:
- BRN1 (located in nucleus) [direct assay: PMID 10749931]
- BRN1 (part of condensin complex) [direct assay: PMID 10811823]